MNXR203937: reaction in the MetaNetX namespace

Reaction: R-3-hydroxypalmitoyl-[acyl-carrier protein] = trans-Hexadec-2-enoyl-[acyl-carrier protein] + H2O
Not balanced or not checked.

The same reaction in each source database:
- VMH 3HAD160: R-3-hydroxypalmitoyl-[acyl-carrier protein] => Water + trans-Hexadec-2-enoyl-[acyl-carrier protein]
